Reaction: malonyl-CoA (MNXM1106093) + 6 methylmalonyl-CoA (MNXM1107905) + 12 H(+) (MNXM1) + 5 NADPH (MNXM738702) = 7 CO2 (MNXM13) + 5 NADP(+) (MNXM5) + 7 CoA (MNXM727276) + narbonolide (MNXM7588) + 2 H2O (WATER)
Mass and charge balanced.
Compounds:
- malonyl-CoA (MNXM1106093; chebi:57384), C24H33N7O19P3S, charge -5, SMILES CC(C)(COP(=O)([O-])OP(=O)([O-])OC[C@H]1O[C@@H](N2C=NC3=C2N=CN=C3N)[C@H](O)[C@@H]1OP(=O)([O-])[O-])[C@@H](O)C(=O)NCCC(=O)NCCSC(=O)CC(=O)[O-]
- methylmalonyl-CoA (MNXM1107905; chebi:59916), C25H35N7O19P3S, charge -5, SMILES CC(C(=O)[O-])C(=O)SCCNC(=O)CCNC(=O)[C@H](O)C(C)(C)COP(=O)([O-])OP(=O)([O-])OC[C@H]1O[C@@H](N2C=NC3=C2N=CN=C3N)[C@H](O)[C@@H]1OP(=O)([O-])[O-]
- H(+) (MNXM1; mnx:PROTON), H, charge 1, SMILES [H+]
- NADPH (MNXM738702; chebi:57783), C21H26N7O17P3, charge -4, SMILES NC(=O)C1=CN([C@@H]2O[C@H](COP(=O)([O-])OP(=O)([O-])OC[C@H]3O[C@@H](N4C=NC5=C4N=CN=C5N)[C@H](OP(=O)([O-])[O-])[C@@H]3O)[C@@H](O)[C@H]2O)C=CC1
- CO2 (MNXM13; chebi:16526), CO2, charge 0, SMILES O=C=O
- NADP(+) (MNXM5; chebi:58349), C21H25N7O17P3, charge -3, SMILES NC(=O)C1=CC=C[N+]([C@@H]2O[C@H](COP(=O)([O-])OP(=O)([O-])OC[C@H]3O[C@@H](N4C=NC5=C4N=CN=C5N)[C@H](OP(=O)([O-])[O-])[C@@H]3O)[C@@H](O)[C@H]2O)=C1
- CoA (MNXM727276; chebi:57287), C21H32N7O16P3S, charge -4, SMILES CC(C)(COP(=O)([O-])OP(=O)([O-])OC[C@H]1O[C@@H](N2C=NC3=C2N=CN=C3N)[C@H](O)[C@@H]1OP(=O)([O-])[O-])[C@@H](O)C(=O)NCCC(=O)NCCS
- narbonolide (MNXM7588; chebi:29650), C20H32O5, charge 0, SMILES CC[C@H]1OC(=O)[C@H](C)C(=O)[C@H](C)[C@@H](O)[C@@H](C)C[C@@H](C)C(=O)/C=C/[C@H]1C
- H2O (WATER; mnx:WATER), H2O, charge 0, SMILES [H]O[H]

The same reaction in each source database:
- ModelSEED: 5 NADPH + 12 H+ + Malonyl-CoA + 6 Methylmalonyl-CoA = 2 H2O + 5 NADP + 7 CoA + 7 CO2 + Narbonolide

Names: R06459

Source identifiers: ModelSEED rxn15620
MetaNetX MNXR173496
